A human disease entry

## Genes
SAMD9 (sterile alpha motif domain containing 9)

The disease described above: MIRAGE syndrome
KEGG disease H02879
Category: Endocrine and metabolic disease

MIRAGE syndrome is a new form of syndromic adrenal hypoplasia with multifaceted clinical features, including myelodysplasia, infection, restriction of growth, adrenal hypoplasia, genital phenotypes, and enteropathy. Additional associated features are developmental retardation, dysmorphism, chronic lung disease, and central nervous system abnormalities. It has been reported that MIRAGE syndrome is caused by gain-of-function mutations in the SAMD9 gene on the long arm of chromosome 7 (7q21.2). SAMD9 encodes sterile alpha motif domain-containing protein, which functions in endosome fusion and regulates cell growth.

## Classification
Human diseases in ICD-11 classification > 05 Endocrine, nutritional or metabolic diseases > Endocrine diseases > Disorders of the adrenal glands or adrenal hormone system > 5A70  Cushing syndrome

## Cross-references
ICD-11: 5A70.Y
OMIM: 617053

## References
Narumi S et al. SAMD9 mutations cause a novel multisystem disorder, MIRAGE syndrome, and are associated with loss of chromosome 7. Nat Genet 48:792-7 (2016) doi:10.1038/ng.3569
Onuma S et al. MIRAGE syndrome caused by a novel missense variant (p.Ala1479Ser) in the SAMD9 gene. Hum Genome Var 7:4 (2020) doi:10.1038/s41439-020-0091-5
